gentisate degradation II

Source: MetaCyc pathway diagram

Identifier: PWY-7469

Processes:
1. gentisate + O2 => H+ + 3-maleylpyruvate
   catalysed by: HbzE; XlnE (needs or is activated by Fe2+) (inhibited by Cu2+); NagI; SdgD; gentisate 1,2-dioxygenase
2. H2O + 3-maleylpyruvate => maleate + H+ + pyruvate
   catalysed by: HbzF (needs or is activated by Mn2+) (inhibited by Ni2+)
